Tafa4
Organism: Mus musculus
Protein name: Chemokine-like protein TAFA-4

Receptors in cell-cell communication lists:
Fpr1 (N-formyl peptide receptor 1): listed by CellChatDB v2, ConnectomeDB2025, OmniPath ligrecextra; TAFA signalling; secreted signaling; inferred from the human pair; PMID 35712659, 25109685
Nrxn1 (Neurexin-1): listed by ConnectomeDB2025; PMID 32706374